Butyryl-[acp] (Homo sapiens): relations recorded in Recon X
These relations were computed from reaction records, so a cited paper may support only one of the underlying steps.

Butyryl-[acp] is produced from 3-Oxohexanoyl-[acp] [PMID 4452359, 6137188, 7567999, 7834997, 8962082, 11750882]; holo-[acyl-carrier protein] [PMID 4452359, 6137188, 7567999, 7834997, 8962082, 11750882].
Butyryl-[acp] is used to produce 3-Oxohexanoyl-[acp] [PMID 4452359, 6137188, 7567999, 7834997, 8962082, 11750882]; holo-[acyl-carrier protein] [PMID 4452359, 6137188, 7567999, 7834997, 8962082, 11750882].
Butyryl-[acp] reacts with carboxyacetyl-[acyl-carrier protein] [PMID 4452359, 6137188, 7567999, 7834997, 8962082, 11750882].